Regulated entity: hsa-miR-21-5p
Type: microRNA
Organism: Homo sapiens
Identifier: URS000039ED8D_9606

Curated causal relations that act on it:
- GPER1 (G protein-coupled estrogen receptor 1) up-regulates the activity of hsa-miR-21-5p (microRNA) by post transcriptional regulation (indirect).
  Evidence (PMID 25969534; Homo sapiens, Hep-G2 cell): MiR-21 transcription is regulated by DHEA through GPER.
- dehydroepiandrosterone (chemical) increases the expression of hsa-miR-21-5p (microRNA) by post transcriptional regulation (indirect).
  Evidence (PMID 25969534; Homo sapiens, Hep-G2 cell): Together, these data suggest that the rapid DHEA-induced increase in pri-miR-21 and miR-21 is a transcriptional response that requires GPCR signaling, EGFR activation, Src kinase activity, intact PM structure, and MAPK and PI3K activity.